MNXR159923: O-antigen group O:39 polymerase yielding a short O antigen length (15 repeat units)

Reaction: Periplasmic O antigen group O:39 polysaccharide with a short chain length (15 repeat units) + 4 undecaprenyl diphosphate = 5 Periplasmic O antigen group O:39 repeat unit on undecaprenyl diphosphate carrier
Not balanced or not checked.

The same reaction in each source database:
- BiGG OA39PST (O-antigen group O:39 polymerase yielding a short O antigen length (15 repeat units)): 4 Undecaprenyl diphosphate + Periplasmic O antigen group O:39 polysaccharide with a short chain length (15 repeat units) = 5 Periplasmic O antigen group O:39 repeat unit on undecaprenyl diphosphate carrier
